gamma-L-Glutamyl-4-aminobutyryl-ACP (cpd17992) in ModelSEED biochemistry

formula C9H15N2O4RS, charge 0; SMILES *SC(=O)CCCNC(=O)CC[C@H]([NH3+])C(=O)[O-]

Synonyms: 4-(gamma-L-Glutamylamino)butanoyl-[acp]; gamma-L-Glutamyl-4-aminobutyryl-[acp]; gamma-L-Glutamyl-4-aminobutyryl-[acyl carrier protein]

KEGG C18008

Formed in:
- ATP + L-Glutamate + GABA-ACP <=> ADP + Phosphate + gamma-L-Glutamyl-4-aminobutyryl-ACP (rxn15860, EC 6.2.1.-)
Consumed in:
- O2 + FMNH2 + gamma-L-Glutamyl-4-aminobutyryl-ACP <=> H2O + FMN + gamma-L-Glutamyl-4-amino-2-hydroxybutyryl-ACP (rxn15862, EC 1.14.14.-, 1.14.14.13)